# (Gal)2 (GlcNAc)4 (Man)3 (Neu5Ac4Ac)2
KEGG glycan G01322

Properties
  Mass: 2308.1
  Composition: (Gal)2 (GlcNAc)4 (Man)3 (Neu5Ac4Ac)2

Cross-references
  CCSD
  GlyTouCan: G29291XA
  JCGGDB: JCGG-STR008664
